A compound

Properties
* Formula: C21H32O2
* Exact mass: 316.2402
* Mol weight: 316.48

Reactions
* this compound + NADP+ <=> Progesterone + NADPH + H+ (R02208, EC 1.3.1.22)
* Isopregnanolone + NADP+ <=> this compound + NADPH + H+ (R07138, EC 1.1.1.278)
* this compound + NADPH + H+ <=> Allopregnanolone + NADP+ (R08957, EC 1.1.1.213)
* 5alpha-Pregnan-20alpha-ol-3-one + NADP+ <=> this compound + NADPH + H+ (R08958, EC 1.1.1.149)
* this compound + [Reduced NADPH---hemoprotein reductase] + Oxygen <=> 5alpha-Pregnan-17alpha-ol-3,20-dione + [Oxidized NADPH---hemoprotein reductase] + H2O (R13212, EC 1.14.14.19)

Pathways
* Steroid hormone biosynthesis (map00140)
* Metabolic pathways (map01100)

Classification
* Lipids > ST  Sterol lipids > ST02 Steroids > ST0203 C21 steroids (gluco/mineralocorticoids, progestogins) and derivatives

This compound is 5alpha-Pregnane-3,20-dione.
KEGG compound C03681
Also called: 5alpha-Dihydroprogesterone

Cross-references
* CAS: 566-65-4
* PubChem: 6456
* LIPIDMAPS: LMST02030170
* NIKKAJI: J6.519F
